2 rubrofusarin B + NADPH + O2 + H(+) = aurasperone A + NADP(+) + 2 H2O
Rhea reaction RHEA:62796

Left side:
- 2 x rubrofusarin B [rubrofusarin B(1−)]: CHEBI:145920; formula C16H13O5, charge -1; SMILES COc1cc(OC)c2c([O-])c3c(=O)cc(C)oc3cc2c1
- NADPH [NADPH(4−)]: CHEBI:57783; formula C21H26N7O17P3, charge -4; SMILES NC(=O)C1=CN([C@@H]2O[C@H](COP(=O)([O-])OP(=O)([O-])OC[C@H]3O[C@@H](n4cnc5c(N)ncnc54)[C@H](OP(=O)([O-])[O-])[C@@H]3O)[C@@H](O)[C@H]2O)C=CC1
- O2 [dioxygen]: CHEBI:15379; formula O2, charge 0; SMILES O=O
- H(+) [hydron]: CHEBI:15378; formula H, charge 1; SMILES [H+]
Right side:
- aurasperone A [aurasperone A(2−)]: CHEBI:146001; formula C32H24O10, charge -2; SMILES COc1cc(OC)c2c([O-])c3c(=O)cc(C)oc3c(-c3c(OC)cc4cc5oc(C)cc(=O)c5c([O-])c4c3OC)c2c1
- NADP(+) [NADP(3−)]: CHEBI:58349; formula C21H25N7O17P3, charge -3; SMILES NC(=O)c1ccc[n+]([C@@H]2O[C@H](COP(=O)([O-])OP(=O)([O-])OC[C@H]3O[C@@H](n4cnc5c(N)ncnc54)[C@H](OP(=O)([O-])[O-])[C@@H]3O)[C@@H](O)[C@H]2O)c1
- 2 x H2O [water]: CHEBI:15377; formula H2O, charge 0; SMILES O
Reaction SMILES (left to right): COC1=CC(OC)=C2C(=C1)C=C1OC(C)=CC(=O)C1=C2[O-].COC1=CC(OC)=C2C(=C1)C=C1OC(C)=CC(=O)C1=C2[O-].NC(=O)C1=CN([C@@H]2O[C@H](COP(=O)([O-])OP(=O)([O-])OC[C@H]3O[C@@H](N4C=NC5=C4N=CN=C5N)[C@H](OP(=O)([O-])[O-])[C@@H]3O)[C@@H](O)[C@H]2O)C=CC1.O=O.[H+]>>COC1=CC2=C(C(OC)=C1)C([O-])=C1C(=O)/C=C(/C)OC1=C2C1=C(OC)C2=C(\[O-])C3=C(\C=C/2C=C1OC)OC(C)=CC3=O.NC(=O)C1=CC=C[N+]([C@@H]2O[C@H](COP(=O)([O-])OP(=O)([O-])OC[C@H]3O[C@@H](N4C=NC5=C4N=CN=C5N)[C@H](OP(=O)([O-])[O-])[C@@H]3O)[C@@H](O)[C@H]2O)=C1.[H]O[H].[H]O[H]
Status: approved, chemically balanced.

Enzymes curated in Swiss-Prot (2 proteins, 2 organisms):
- Aspergillus niger (strain ATCC 1015 / CBS 113.46 / FGSC A1144 / LSHB Ac4 / NCTC 3858a / NRRL 328 / USDA 3528.7): aunB, Cytochrome P450 monooxygenase aunB (G3XSI3; physiological direction left-to-right; experimental; PMID:31067027)
- Aspergillus niger (strain ATCC MYA-4892 / CBS 513.88 / FGSC A1513): aunB, Cytochrome P450 monooxygenase aunB (A2QBE8; physiological direction left-to-right; experimental; PMID:31067027)

Literature: PMID:31067027
